HtrA regulon
Bacillus subtilis 168, DBTBS 4.1

Regulator gene: membrane bound serine protease Do, quality control protease and chaperone (heat-shock protein)
Factor type: HtrA family
Consensus sequence: TTTTCACA
Positions: relative to the transcription start

Repressed targets (1):
- htrA, membrane bound serine protease Do, quality control protease and chaperone (heat-shock protein): SigA promoter, site GACTCAGTCCTTTCATATACAATATGAAGTGTACCGTTTTCCGCACTTTTTCACAATTTCCCATAATCTTTTCATTTTTATCCCACAGTTTTTGTTTATGATAAACTCAAGTC at -107:+6, Noone D, et al. (2000): PE NB RG
